RECON1: Propanoate Metabolism
Organism: Homo sapiens
11 reactions and 17 genes.

1. 2 HydroxybutyrateNAD oxidoreductase, EC 1.1.1.27
   2 Hydroxybutyrate + NAD+ ⇌ 2-Oxobutanoate + H+ + NADH  (cytosol)
   Genes: (LDHA and LDHB) or LDHB or LDHAL6B or LDHA or UEVLD or LDHAL6A or LDHC or LDHC

2. 3-hydroxypropionate dehydrogenase, EC 1.1.1.59
   3-Hydroxypropanoate + NAD+ ⇌ H+ + Malonate semialdehyde + NADH  (cytosol)

3. Acetoacetyl-CoA:acetate CoA-transferase, EC 6.2.1.16
   Acetoacetate + ATP + CoA ⇌ Acetoacetyl-CoA + AMP + Diphosphate  (cytosol)
   Genes: AACS

4. Acetate-CoA ligase (ADP-forming), EC 6.2.1.13
   ATP + CoA + Propionate (n-C3:0) → ADP + Phosphate + Propanoyl-CoA  (cytosol)
   Genes: ACSS2 or ACSS2

5. 2-methylcitrate synthase, EC 2.3.3.5
   H2O + Oxaloacetate + Propanoyl-CoA → 2-Methylcitrate + CoA + H+  (cytosol)

6. Acetate-CoA ligase (AMP-forming), EC 6.2.1.17
   ATP + CoA + Propionate (n-C3:0) → AMP + Propanoyl-CoA + Diphosphate  (mitochondria)
   Genes: ACSS1

7. Propanoyl-CoA:(acceptor) 2,3-oxidoreductase, EC 1.3.8.7
   FAD + Propanoyl-CoA → FADH2 + Propenoyl-CoA  (mitochondria)
   Genes: ACAD10 or ACADS or ACAD9 or ACAD8 or ACADM or ACAD11 or ACADSB

8. Acetyl-CoA synthase (propionate), EC 6.2.1.17
   ATP + CoA + Propionate (n-C3:0) → AMP + Propanoyl-CoA + Diphosphate  (cytosol)
   Genes: ACSS2 or ACSS2 or AACS

9. Acetoacetate decarboxylation (irreversible), mitochondrial, EC 4.1.1.4
   Acetoacetate + H+ → Acetone + CO2  (mitochondria)

10. 2-methylisocitrate dehydratase, EC 4.2.1.99
   Cis-2-Methylaconitate + H2O ⇌ Methylisocitrate  (cytosol)

11. Methylmalonate-semialdehyde dehydrogenase (acylating), EC 1.2.1.18, 1.2.1.27
   CoA + Malonate semialdehyde + NAD+ → Acetyl-CoA + CO2 + NADH  (mitochondria)
   Genes: ALDH6A1